# ALYREF-MYCN complex

Organism: Homo sapiens
Source: CORUM
Cell line: HEK293 cells
Purification: anti tag coimmunoprecipitation
Reference: PMID 33767157

The ALYREF-MYCN complex upregulates USP3 expression. USP3 regulates MYCN expression through its deubiquitinase activity.

Subunits (2):
- ALYREF (Aly/REF export factor): THO complex subunit 4
- MYCN (MYCN proto-oncogene, bHLH transcription factor): N-myc proto-oncogene protein

Functions: nucleus; positive regulation of DNA-templated transcription
Disease: The MYCN expression profile is one of the most robust and significant prognostic markers for neuroblastoma outcome. The ALYREF-MYCN complex drives neuroblastoma tumorigenesis through effects on USP3 and MYCN stability.
